MNXR202215: reaction in the MetaNetX namespace

Reaction: 2 hydrogencarbonate (MNXM1094693) [side 1] + chloride (MNXM735978) [side 2] + Rb(+) (MNXM81157) [side 1] = 2 hydrogencarbonate (MNXM1094693) [side 2] + chloride (MNXM735978) [side 1] + Rb(+) (MNXM81157) [side 2]
Mass and charge balanced. Transport between compartments.

The same reaction in each source database:
- Rhea 75067: Rb(+)(in) + 2 hydrogencarbonate(in) + chloride(out) = Rb(+)(out) + 2 hydrogencarbonate(out) + chloride(in)
